# Loganate <=> 10-Deoxygeniposidic acid
KEGG reaction R05898

Equation
Loganate <=> 10-Deoxygeniposidic acid

Compounds
  Loganate (C01512, C16H24O10)
  10-Deoxygeniposidic acid (C11672, C16H22O9)

Substrate-product pairs
  Loganate / 10-Deoxygeniposidic acid (RC01878)

Pathways
  Monoterpenoid biosynthesis (map00902)
  Biosynthesis of secondary metabolites (map01110)

Comment
  unclear reaction
